Nucleosome
Signalling relations curated in SPIKE. Organism: Homo sapiens.
Histones H2A. H2B; H3, AND H4 wrraped around ~double stranded DNA of ~150 nucleotides long, rogether with the linker histone H1

- Complex with members: H2A, H2B, H3, H4, H1, dsDNA
- Upstream: SWI/SNF activates (+) Nucleosome, acting on H4C15 [Osley 2007, PMID 17291544]
- Upstream: INO80 activates (+) Nucleosome, acting on H4C15 [Morrison 2009, PMID 19424290]
- Upstream: ERCC6 activates (+) Nucleosome by mrna stability, acting on H4C15 [Newman 2006, PMID 16772382]
- Upstream: MYSM1 inhibits (-) Nucleosome by deubiqitination, acting on H2AZ1 [Zhu 2007, PMID 17707232]
- Interacts with: UHRF1 (Y2H) [PMID 14993289]